Equation: butanoate + NAD(+) = (2E)-2-butenoate + NADH + H(+)
Left side:
- butanoate [butyrate]: CHEBI:17968; formula C4H7O2, charge -1; SMILES CCCC(=O)[O-]
- NAD(+) [NAD(1−)]: CHEBI:57540; formula C21H26N7O14P2, charge -1; SMILES NC(=O)c1ccc[n+]([C@@H]2O[C@H](COP(=O)([O-])OP(=O)([O-])OC[C@H]3O[C@@H](n4cnc5c(N)ncnc54)[C@H](O)[C@@H]3O)[C@@H](O)[C@H]2O)c1
Right side:
- (2E)-2-butenoate [crotonate]: CHEBI:35899; formula C4H5O2, charge -1; SMILES C/C=C/C(=O)[O-]
- NADH [NADH(2−)]: CHEBI:57945; formula C21H27N7O14P2, charge -2; SMILES NC(=O)C1=CN([C@@H]2O[C@H](COP(=O)([O-])OP(=O)([O-])OC[C@H]3O[C@@H](n4cnc5c(N)ncnc54)[C@H](O)[C@@H]3O)[C@@H](O)[C@H]2O)C=CC1
- H(+) [hydron]: CHEBI:15378; formula H, charge 1; SMILES [H+]
Reaction SMILES (left to right): CCCC(=O)[O-].NC(=O)C1=CC=C[N+]([C@@H]2O[C@H](COP(=O)([O-])OP(=O)([O-])OC[C@H]3O[C@@H](N4C=NC5=C4N=CN=C5N)[C@H](O)[C@@H]3O)[C@@H](O)[C@H]2O)=C1>>[H]/C(C)=C\C(=O)[O-].NC(=O)C1=CN([C@@H]2O[C@H](COP(=O)([O-])OP(=O)([O-])OC[C@H]3O[C@@H](N4C=NC5=C4N=CN=C5N)[C@H](O)[C@@H]3O)[C@@H](O)[C@H]2O)C=CC1.[H+]
Status: approved, chemically balanced.

Enzymes curated in Swiss-Prot (2 proteins, 2 organisms):
- Kluyveromyces lactis (strain ATCC 8585 / CBS 2359 / DSM 70799 / NBRC 1267 / NRRL Y-1140 / WM37) (Yeast) (Candida sphaerica): KYE1 (P40952; experimental)
- Clostridium tyrobutyricum: (P11887)

Literature: PMID:477658, PMID:7106707

Enzyme classification: EC 1.3.1.31, 2-enoate reductase
Gene Ontology function: GO:0047540 2-enoate reductase activity
Cross-references: MetaCyc 2-ENOATE-REDUCTASE-RXN; KEGG R01689
Comment: Published in: "Comparison of three enoate reductases and their potential use for biotransformations." Chaparro-Riggers J.F., Rogers T.A., Vazquez-Figueroa E., Polizzi K.M., Bommarius A.S. Adv. Synth. Catal. 349:1521-1531(2007)
Rhea entry RHEA:10200.
